SynGO synapse annotation of Nrxn1
GO-CAM causal activity model. Organism: Rattus norvegicus.
Rationale: Rationale: NLGN1; neuroligin 1 is a postsynaptic protein. Neurexin-1beta is a presynaptic protein (Fig.4, 6, 7). These proteins are shown to mediate cell-cell adhesion (Fig.2). Together this means that these proteins are involved in 'synapse adhesion between pre- and post-synapse (GO:0099560)'. The relevance of this interaction is shown in the ability of these two protein to be able to induce pre- and postsynaptic differentiation (Fig.6, 7 and ticket #2745). Fig.5: "Overexpression of neuroligin-1 induces recruitment of neurexin to newly forming synapses" Fig.6: "Induction of neurexin clustering and presynaptic differentiation by purified neuroligin" Fig.7: "Clustering of neurexin is sufficient to induce recruitment of synaptic vesicles". Experimental description: - Fig.7: "Hippocampi were removed from embryonic day 18 (E18) rats ..."
Gene products: Nrxn1

Annotated activities:
1. activity of Nrxn1 [cell-based assay, confocal microscopy, immunodetection assay, over expression analysis, pharmacological assay: PMID 12796785]
   part of: presynapse assembly (occurs in cerebellum) [PMID 12796785]

2. activity of Nrxn1 [cell-based assay, confocal microscopy, immunodetection assay, over expression analysis, pharmacological assay: PMID 12796785]
   part of: presynapse assembly (occurs in hippocampal formation) [PMID 12796785]